Pyruvate dehydrogenase E1 component subunit alpha, mitochondrial (PDA1, YER178W, UniProt P16387); also called Pyruvate dehydrogenase complex component E1 alpha, PDHE1-A

Organism: Saccharomyces cerevisiae S288C
EC: 1.2.4.1
Location: Mitochondrion matrix
General function: Involved in oxidoreductase activity, acting on the aldehyde or oxo group of donors, disulfide as acceptor
Specific function: The pyruvate dehydrogenase complex catalyzes the overall conversion of pyruvate to acetyl-CoA and CO(2)

Pathways:
Pyruvate metabolism (PW002447); Butanoate metabolism (ec00650); Citrate cycle (TCA cycle) (ec00020); Glycolysis / Gluconeogenesis (ec00010); Pyruvate metabolism (ec00620); Valine, leucine and isoleucine biosynthesis (ec00290)

Metabolites:
Pyruvic acid; (6R)-5,10-Methenyltetrahydrofolic acid; 5-Formyltetrahydrofolic acid; hydron; water; Carbon dioxide

Gene Ontology:
Component: organelle; membrane-bounded organelle; intracellular membrane-bounded organelle
Function: oxidoreductase activity, acting on the aldehyde or oxo group of donors, disulfide as acceptor; pyruvate dehydrogenase activity; catalytic activity; pyruvate dehydrogenase (acetyl-transferring) activity; oxidoreductase activity; oxidoreductase activity, acting on the aldehyde or oxo group of donors
Process: glucose metabolic process; glucose catabolic process; glycolysis; metabolic process; oxidation reduction; small molecule metabolic process; alcohol metabolic process; monosaccharide metabolic process; hexose metabolic process

References:
PMID 2684159, PMID 8017100, PMID 9169868, PMID 1581960, PMID 8455558, PMID 11875433, PMID 14562106, PMID 15665377, PMID 17330950, PMID 17761666, PMID 17287358, PMID 17563356, PMID 18407956